# NrdR - Clostridia-3

Organism: Clostridia-3
Source: RegPrecise 3
Regulator type: Transcription factor
Regulation mode: repressor
Genomes: Dorea formicigenerans ATCC 27755 (1 genes); Dorea longicatena DSM 13814 (2 genes); Clostridium scindens ATCC 35704 (6 genes); Ruminococcus gnavus ATCC 29149 (5 genes); Clostridium bolteae ATCC BAA-613 (2 genes); Ruminococcus lactaris ATCC 29176 (2 genes); Bryantella formatexigens DSM 14469 (1 genes); Bacteroides pectinophilus ATCC 43243 (3 genes); Clostridium nexile DSM 1787 (4 genes); Eubacterium rectale ATCC 33656 (1 genes); Eubacterium eligens ATCC 27750 (1 genes); Roseburia intestinalis L1-82 (2 genes); Blautia hansenii DSM 20583 (3 genes); Clostridiales bacterium 1_7_47_FAA (4 genes)
Most common sites: ACACTATATGTAGTAT, ACACTATATATCGTTT, TTACTATATATAGAGG, ACGCCATATTTTGTAG, ACACAATATCTTGTGA, ACACAAGATGTTGTGG

Regulated gene orthologs, most conserved first:
- nrdD (Ribonucleotide reductase of class III (anaerobic), large subunit (EC 1.17.4.2)): 10 of 14 genomes (DORFOR_02443, DORLON_00953, CLOSCI_01031, CLOBOL_02823, RUMLAC_00868, BACPEC_00926, EUBREC_2400, EUBELI_01571, ROSINTL182_03097, Cbac1_010100006828)
- nrdD2 (Oxygen-sensitive ribonucleoside-triphosphate reductase (EC 1.17.4.2)): 5 of 14 genomes (CLOSCI_01639, RUMGNA_02734, BRYFOR_03555, CLONEX_02838, Cbac1_010100017114)
- nrdG (anaerobic ribonucleoside-triphosphate reductase activating protein): 5 of 14 genomes (CLOSCI_01030, CLOBOL_02822, RUMLAC_00869, BACPEC_00927, Cbac1_010100006823)
- nrdE (Ribonucleotide reductase of class Ib (aerobic), alpha subunit (EC 1.17.4.1)): 4 of 14 genomes (CLOSCI_02889, RUMGNA_02624, CLONEX_03145, BLAHAN_01704)
- nrdF (Ribonucleotide reductase of class Ib (aerobic), beta subunit (EC 1.17.4.1)): 4 of 14 genomes (CLOSCI_02888, RUMGNA_02625, CLONEX_03144, BLAHAN_01705)
- COG0345 (Pyrroline-5-carboxylate reductase (EC 1.5.1.2)): 2 of 14 genomes (DORLON_01167, CLONEX_02839)
- COG0492 (thioredoxin reductase): 2 of 14 genomes (CLOSCI_01638, RUMGNA_02735)
- ligA (NAD-dependent DNA ligase): 2 of 14 genomes (RUMGNA_01429, BLAHAN_00802)

Biological process: Deoxyribonucleotide biosynthesis
Effector: Deoxyribonucleotides
Regulator family: NrdR
